A compound

Properties
* Formula: C15H17NO2
* Exact mass: 243.1259
* Mol weight: 243.30

Classification
* Phytochemical compounds > Alkaloids > Alkaloids derived from tryptophan and anthranilic acid > Quinoline alkaloids

The compound described above: Lemobiline
KEGG compound C10705

Cross-references
* CAS: 26126-76-1
* PubChem: 12888
* KNApSAcK: C00002179
* NIKKAJI: J18.978B
